Relations of Homo sapiens NSUN3 in Comparative Toxicogenomics Database, through Pathway Commons
This database curates links between chemicals and genes. Its gene-to-gene pairs are inferred by rule, often only because both genes are linked to the same chemical, so the cited papers may not show a direct effect.

NSUN3 has its expression controlled by PPARA [PMID 19710929].
NSUN3 is affected by Aflatoxin B2 alpha [PMID 30157460]; Arsenic [PMID 25304211]; aflatoxin B1 [PMID 30157460]; aristolochic acid A [PMID 33212167]; benzo[a]pyrene [PMID 30157460]; benzo[e]pyrene [PMID 30157460]; clorgyline [PMID 19691856]; cyclosporin A [PMID 20106945, 25562108]; doxorubicin [PMID 29803840]; leflunomide [PMID 28988120]; methapyrilene [PMID 30157460]; methotrexate [PMID 24449571]; methyl methanesulfonate [PMID 23649840]; pirinixic acid [PMID 19710929]; resorcinol [PMID 22623647]; sunitinib [PMID 31533062]; urethane [PMID 28818685]; valproic acid [PMID 23179753, 25979313].